One subsystem of Bordbar2011_TissueSpecific-Myocyte_MetablicNetwork (BioModels MODEL1111070002), a genome-scale metabolic model of Homo sapiens: 1 reaction and 10 genes.

- ATP + CoA + heptadecanoate (C17:0) <-> AMP + heptadecanoyl CoA (C17:0CoA) + Diphosphate in the cytoplasm. fatty-acid--CoA ligase (heptadecanoate, C17:0), encoded by NM_004457.3 or NM_203372.1 or NM_022977.1 or NM_203379.1 or NM_015256.2 or NM_004458.1 or NM_203380.1 or NM_016234.3 or NM_001009185.1 or NM_001995.2.

Subsystem: Fatty acid activation